Caption: Metabolism of AA by the 5-LO pathway. AA is initially converted by 5-LO in the presence of FLAP to 5-HpETE, which is either further converted to LTA4 by 5-LO or lost from the enzyme and converted to 5-HETE by glutathione peroxidase (GPx). LTA4 is the precursor for LTs (LTB4 and the cysteinyl LTs LTC4 and LTD4). 5-HETE is metabolized to 5-oxo-ETE by 5-HEDH in the presence of NADP+, the concentration of which is regulated by oxidative stress induced GSSG formation. The reduction of GSSG back to GSH by glutathione reductase (GRed) generates NADP+.
Paper: Enhanced formation of 5-oxo-6,8,11,14-eicosatetraenoic acid by cancer cells in response to oxidative stress, docosahexaenoic acid and neutrophil-derived 5-hydroxy-6,8,11,14-eicosatetraenoic acid. Gail E. Grant, et al. Carcinogenesis. 2011 Jun;32(6):822-828. PMC3146358, F1
Pathway figure: Metabolism of AA by the 5-LO pathway
